Candidate Homo sapiens genes, from OCR of the figure and alias matching: FZD4, NMUR1, LPAR3, LGR6, MRGPRX3, MRGPRX4, GPR151, OXER1, GPRC6A, MRGPRX1, VN1R17P, GPR166P, GRM1, GRM2, GRM3, GRM4, GRM5, GRM6, GRM7, GRM8, CASR, GABBR1, GABBR2, GPR156, GPR158, GPR179, GPRC5A, GPRC5B, GPRC5C, GPRC5D, GNAS, GNAL, ADCY1, ADCY2, ADCY3, ADCY4, ADCY5, ADCY6, ADCY7, ADCY8, ADCY9, ADCY10, CRK, MAPK14, MAPK1, AIMP2, GRAP2, AHSA1, POLDIP2, MAPK11, MAPK12, MAPK13, MAPK3, MAPK8, MAPK9, MAPK10, APRT, MFAP1, PIK3CA, PIK3CB, PIK3CD, PIK3CG, PIK3R3, PIK3R4, PIK3R5, PIK3R6, PIK3R1, PIK3R2, PRKAR1A, PRKAR1B, PRKAR2A, PRKAR2B, PRKACA, PRKACB, PRKACG, PRKAA1, PRKAA2, PRKAB1, PRKAB2, PRKAG1, PRKAG2, PRKAG3, CAMK4, CAMK2G, CAMK1, CAMK1D, CAMK1G, CAMK2A, CAMK2B, CAMK2D, NOS1, CASP1, CASP2, CASP4, CASP5, CASP6, CASP8, CASP9, CASP10, CASP12, CASP14, CASP3, CASP7

Caption: Schematic depiction of NMDA receptor signaling pathway along with a GTP-binding protein-coupled receptor (GPCR) signaling pathway for autophagy/mitophagy. NMDA receptors may require the binding of several amino acid molecules of glycine, glutamate, and/or aspartate, which could modulate the receptor function. For example, glutamate is in the glutamate-binding site and glycine is in the glycine-binding site within the NMDA receptor subunit. The stimulation of NMDA receptors may allow Ca2+ entry into the cytoplasm of neurons, which may contribute to long-term potentiation (LTP) or long-term depression (LTD) as well as to a phase of excito-toxicity and/or apoptosis. Stimulatory effects are indicated with arrows
Paper: Caveolae with GLP-1 and NMDA Receptors as Crossfire Points for the Innovative Treatment of Cognitive Dysfunction Associated with Neurodegenerative Diseases. Moeka Nakashima, et al. Molecules. 2024 Aug;29(16). PMC11357136, F3
Pathway figure: Schematic depiction of NMDA receptor signaling pathway along with a GTP-binding protein-coupled receptor (GPCR) signaling pathway for autophagy/mitophagy
